Reaction class: C1a-C2a:*-*:C5a-C2c; C5a-C2c:O5a+*-*+N1a:C1a+C6a-C2a+C6a
KEGG reaction class RC02314 (atom-type changes at the reaction centre, the different atoms and the matched atoms)

Substrate-product pairs:
  Pyruvate / Dehydroalanine

Reactions:
  Dehydroalanine + H2O <=> Pyruvate + Ammonia (R08698)
